Transfer of CDP-diacylglycerol--serine O-phosphatidyl group: reactions of human microbiome metabolites

Source: MiMeDB, the Microbial Metabolites Database

Reactions (main precursor => main product):
L-Serine => Cytidine monophosphate; enzyme: CDP-diacylglycerol--serine O-phosphatidyltransferase; found in 1 microbe, among them Escherichia coli; source PathBank